Regulon: NrdR regulon
Species: Clostridium novyi NT
Database: RegPrecise 3
Biological process: Deoxyribonucleotide biosynthesis
Effector: Deoxyribonucleotides
Regulator family: NrdR
Regulator locus tag: NT01CX_2257
Regulog: NrdR - Clostridia-1
Regulator type: Transcription factor
Regulation mode: repressor
Size: 4 genes in 2 operons
Method: comparative genomics reconstruction; positions are relative to the first gene's start codon

Regulated operons:
Operon nrdA-nrdB
  Site: CTACTTTATTTTGTAA at -200 (score 4.4)
  nrdA (NT01CX_2366): Ribonucleotide reductase of class Ia (aerobic), alpha subunit (EC 1.17.4.1)
  nrdB (NT01CX_2365): Ribonucleotide reductase of class Ia (aerobic), beta subunit (EC 1.17.4.1)
Operon nrdD-nrdG
  Site: GTACAATATGTTGTGG at -31 (score 5)
  nrdD (NT01CX_1076): Ribonucleotide reductase of class III (anaerobic), large subunit (EC 1.17.4.2)
  nrdG (NT01CX_1077): Ribonucleotide reductase of class III (anaerobic), activating protein (EC 1.97.1.4)
